Pathway figure: Regulation of AMP gene expression through the VDR or FXR pathways
Paper: Regulation of antimicrobial peptide gene expression by nutrients and by-products of microbial metabolism. Yan Campbell, et al. Eur J Nutr. ;51(8):899-907. PMC3587725, F1
Candidate Homo sapiens genes, from OCR of the figure and alias matching: MYD88, NOD2, IL1R1

Caption: Regulation of AMP gene expression through the VDR or FXR pathways. a Vitamin D-pathway-dependent TLR activation of CAMP gene expression. TLR-signaling activates NF-κB binding and induces VDR and CYP27B1 expression, the enzyme that catalyzes the conversion of 25(OH)D to 1,25(OH)2D. The expression of the vitamin D receptor (VDR) is increased. In the presence of locally high levels of 1,25(OH)2D, ligand-bound VDR:RXR heterodimers translocate into the nucleus and bind to the VDRE in the promoter of the human CAMP gene inducing its expression. b Vitamin D-mediated regulation of the human DEFB4 gene. (1) Direct induction: TLR stimulation activates the vitamin D pathway as described in a. Also it up-regulates the expression of IL-1β and IL-1R1 and down-regulates the expression of IL-1R antagonist (IL-1RA). IL-1R1 activates the NF-κB transcription factor that binds to the promoter proximal NF-κB binding site in the DEFB4 gene and induces HBD-2 expression together with the VDR:RXR heterodimer that binds to the VDRE in the promoter of DEFB4 gene. Indirect induction: In the presence of 1,25(OH)2D3, the VDR:RXR heterodimer binds to the VDRE in the NOD2 gene promoter and induces the expression of the NOD2 protein. Activation of NOD2 by its agonist muramyl dipeptide stimulates the NF-κB transcription factor that binds to the promoter proximal NF-κB binding site in the DEFB4 gene to induce its expression. c Regulation of human CAMP gene expression by vitamin D and bile salts in biliary cells. (1) 1,25(OH)2D3 activates the VDR:RXR heterodimer that then binds to the VDRE in the CAMP gene promoter; (2) UDCA activates the ERK1/2 signaling pathway that, in turn, induces VDR protein expression and induction of CAMP gene expression in the presence of 1,25(OH)2D3; and (3) CDCA binds to the FXR:RXR heterodimer that binds to the VDRE in the CAMP gene promoter
